CHTF8: innate immunity interactions
Curated in InnateDB. Organism: Homo sapiens.

- CHTF8 physically interacts with EIF4EBP1 (physical interaction). two hybrid pooling approach, PMID 16189514; two hybrid, PMID 16189514